Colforsin
Salmo salar, Comparative Toxicogenomics Database, MeSH D005576

Colforsin results in increased expression of mRNA:
- NR1I2 (PMID 20211155)

Colforsin results in decreased expression of mRNA:
- PPARA (PMID 20211155)

Interactions in context:
- Colforsin promotes the reaction [tributyltin affects the expression of ACOX1 mRNA] (PMID 20211155)
- tributyltin inhibits the reaction [Colforsin results in increased expression of NR1I2 mRNA] (PMID 20211155)
- Colforsin promotes the reaction [tributyltin results in decreased expression of PPARA mRNA] (PMID 20211155)
- Colforsin promotes the reaction [tributyltin results in decreased expression of PPARG mRNA] (PMID 20211155)
